ITP + AMP = IDP + ADP
Rhea reaction RHEA:29867

Left side:
- ITP [ITP(4−)]: CHEBI:61402; formula C10H11N4O14P3, charge -4; SMILES O=c1[nH]cnc2c1ncn2[C@@H]1O[C@H](COP(=O)([O-])OP(=O)([O-])OP(=O)([O-])[O-])[C@@H](O)[C@H]1O
- AMP [adenosine 5'-monophosphate(2−)]: CHEBI:456215; formula C10H12N5O7P, charge -2; SMILES Nc1ncnc2c1ncn2[C@@H]1O[C@H](COP(=O)([O-])[O-])[C@@H](O)[C@H]1O
Right side:
- IDP [IDP(3−)]: CHEBI:58280; formula C10H11N4O11P2, charge -3; SMILES O=c1[nH]cnc2c1ncn2[C@@H]1O[C@H](COP(=O)([O-])OP(=O)([O-])[O-])[C@@H](O)[C@H]1O
- ADP [ADP(3−)]: CHEBI:456216; formula C10H12N5O10P2, charge -3; SMILES Nc1ncnc2c1ncn2[C@@H]1O[C@H](COP(=O)([O-])OP(=O)([O-])[O-])[C@@H](O)[C@H]1O
Reaction SMILES (left to right): O=C1NC=NC2=C1N=CN2[C@@H]1O[C@H](COP(=O)([O-])OP(=O)([O-])OP(=O)([O-])[O-])[C@@H](O)[C@H]1O.NC1=NC=NC2=C1N=CN2[C@@H]1O[C@H](COP(=O)([O-])[O-])[C@@H](O)[C@H]1O>>O=C1NC=NC2=C1N=CN2[C@@H]1O[C@H](COP(=O)([O-])OP(=O)([O-])[O-])[C@@H](O)[C@H]1O.NC1=NC=NC2=C1N=CN2[C@@H]1O[C@H](COP(=O)([O-])OP(=O)([O-])[O-])[C@@H](O)[C@H]1O
Status: approved, chemically balanced.
Gene Ontology function: GO:0046899 nucleoside triphosphate adenylate kinase activity
Specific form of: a ribonucleoside 5'-triphosphate + AMP = a ribonucleoside 5'-diphosphate + ADP (RHEA:13749)

Enzymes curated in Swiss-Prot (5 proteins, 5 organisms):
- Homo sapiens (Human): AK3, GTP:AMP phosphotransferase AK3, mitochondrial (Q9UIJ7; experimental; PMID:11485571)
- Bos taurus (Bovine): AK3, GTP:AMP phosphotransferase AK3, mitochondrial (P08760; by similarity)
- Mus musculus (Mouse): Ak3, GTP:AMP phosphotransferase AK3, mitochondrial (Q9WTP7; by similarity)
- Pongo abelii (Sumatran orangutan) (Pongo pygmaeus abelii): AK3, GTP:AMP phosphotransferase AK3, mitochondrial (Q5RDZ0; by similarity)
- Rattus norvegicus (Rat): Ak3, GTP:AMP phosphotransferase AK3, mitochondrial (P29411; by similarity)

Literature: PMID:8650159
